Candidate Homo sapiens genes, from OCR of the figure and alias matching: GC, GCGR, CDK4, E2F1, RB1

Caption: Image created by the author N.A. solely for the present study using the Microsoft Paint and Paint 3D programs (Microsoft Corp., USA)The STRING database [54] and literature suggested that PRH1 was primarily implicated in the control of the glucocorticoid receptor (GR) signaling pathway, the G1/S transition, and hippocampal lipid accumulation. The PRH1-driven signal transduction network may suppress microglia-mediated neuroinflammation occurred due to elevated glucocorticoid (GC) levels, leading to neuronal loss [55-62]. On the other hand, the PRH1-involved network may prevent apoptotic neuron death through repression of cell cycle re-entry. Cyclin D/CDK4/6 complex derepresses E2F1 by phosphorylating RB1, in turn, E2F1 mediates G1/S transition, resulting in apoptosis [63]. PRH1 is also likely to be involved in the regulation of hippocampal lipid accumulation that induces caspase-3-mediated apoptosis of neurons in the hippocampus (HC) [66]
Paper: Analytical Review on Normal Brain Aging, Alzheimer’s Disease, and Stage 4S Neuroblastoma: Novel Insights Into Neuroprotection, Neurodegeneration, and Spontaneous Regression. Alexander Muacevic, et al. Cureus. 2025 Oct 4;17(10). PMC12582027, F3
Pathway figure: Neuroprotective mechanisms of PRH1-centered network against neurodegeneration in the HC of elderly females during normal brain aging
